Candidate Homo sapiens genes, from OCR of the figure and alias matching: OGDH, GPI, DLST, IDH1, EMP1, CYC1, IDE, G6PD, GAPDH, PGLS, CS, EDA, ACE

Caption: Metabolic pathway of methanotrophs. Bin_009 and Bin_025 in the family Methylomonadaceae, annotated with completeness of 99.6% and 73.7%, respectively, were selected to construct the CH4 metabolic pathway; gray and black dots represent gene detection; the absence of dots indicates no detection
Paper: Methylomonadaceae was the active and dominant methanotroph in Tibet lake sediments. Yongcui Deng, et al. ISME Commun. 2024 Jan;4(1). PMC10960969, F8
Pathway figure: Metabolic pathway of methanotrophs
